Organism: Gallus gallus
Source: PhosphoSitePlus regulatory sites

Modified sites with a known effect (2):
- S410 phosphorylation: SSTSLVRsSRGKRRR | function: intracellular localization | note: nuclear uptake inhibited in vitro | PMID 8449977
- S411 phosphorylation: STSLVRSsRGKRRRI | function: intracellular localization | note: nuclear uptake inhibited in vitro | PMID 8449977

Protein: LMNB2 (lamin B2)
Protein type: Cytoskeletal; Motility/polarity/chemotaxis
UniProt: P14732
